MNXR172000: reaction in the MetaNetX namespace

Reaction: neurotensin-(1-8) (MNXM1094944) + H2O (WATER) = neurotensin-(1-7) (MNXM1094945) + L-arginine (MNXM739527)
Mass and charge balanced.

The same reaction in each source database:
- Rhea 63572: neurotensin-(1-8) + H2O = neurotensin-(1-7) + L-arginine
